Relations of Homo sapiens YTHDF2 in PhosphoSitePlus, through Pathway Commons

YTHDF2 has its phosphorylation controlled by MAPK1 [PMID 16964243, 18452278, 18691976, 19651622, 19664994, 20068231 and 14 more]; MAPK3 [PMID 16964243, 18452278, 18691976, 19651622, 19664994, 20068231 and 14 more].